Reaction: Rosuvastatin (MNXM744873) [side 1] = Rosuvastatin (MNXM744873) [side 2]
Mass and charge balanced. Transport between compartments.
Compounds:
- Rosuvastatin (MNXM744873; biggM:rsv), C44H54CaF2N6O12S2, charge 0, SMILES CC(C)C1=C(/C=C/C(O)CC(O)CC(=O)[O-])C(C2=CC=C(F)C=C2)=NC(N(C)S(C)(=O)=O)=N1.CC(C)C1=C(/C=C/C(O)CC(O)CC(=O)[O-])C(C2=CC=C(F)C=C2)=NC(N(C)S(C)(=O)=O)=N1.[Ca+2]

The same reaction in each source database:
- BiGG: Rosuvastatin [model boundary] = Rosuvastatin [extracellular]
- BiGG: Rosuvastatin [endoplasmic reticulum] = Rosuvastatin [cytosol]
- BiGG: Rosuvastatin [extracellular] = Rosuvastatin [cytosol]

Names: Exchange reaction for rosuvastatin in intestinal lumen; Exit of rosuvastatin into hepatic vein

Source identifiers: BiGG EX_rsv_e, BiGG RSVitr, BiGG RSVtev
MetaNetX MNXR157086
